Pathway figure: P53 signaling pathway in response to genotoxic stress in tumorogenic cells
Paper: Awakening p53 in senescent cells using nutlin-3. Thaddeus T. Schug. Aging (Albany NY). 2009 Oct;1(10):842-844. PMC2815727, F1

Caption: (A) The MDM2 inhibitor nutln-3 increases p53-mediated senescence, apoptosis, and cell cycle arrest. (B) The SIRT1 small-molecule inhibitor Tenovin 6 works in tandem with nutlin-3 to induce apoptosis or permanent senescence in cancer cells.
